Novel insights into the regulation of LATS2 kinase in prehierarchical follicle development via the Hippo pathway in hen ovary
Novel insights into the regulation of LATS2 kinase in prehierarchical follicle development via the Hippo pathway in hen ovary. Xue Sun, et al. Poult Sci. 2021 Dec;100(12):101454. PMC8517930, F7

A schematic representation of the roles and molecular mechanism of LATS2 in the homeostasis-maintaining for granulosa cell proliferation, differentiation, steroidogenesis, and follicle selection via the Hippo/MST signaling pathway.

Possible Homo sapiens genes, matched automatically to the figure's text: TEAD1, TEAD3, STK3, STK4, LATS2, STAR, ESR1, ESR2, FSHR
